Molybdopterin biosynthesis in Aquifex aeolicus (strain VF5)

Class: Cofactor biosynthesis

Member: GTP 3',8-cyclase, gene moaA (aq_2183), UniProt O67929, EC 4.1.99.22
  GTP + AH2 + S-adenosyl-L-methionine = (8S)-3',8-cyclo-7,8-dihydroguanosine 5'-triphosphate + 5'-deoxyadenosine + L-methionine + A + H(+) [RHEA:49576]
  Cofactors: [4Fe-4S] cluster
  Function: Catalyzes the cyclization of GTP to (8S)-3',8-cyclo-7,8-dihydroguanosine 5'-triphosphate.
  Evidence for the pathway: by sequence model
Member: Cyclic pyranopterin monophosphate synthase, gene moaC (aq_527), UniProt O66810, EC 4.6.1.17
  (8S)-3',8-cyclo-7,8-dihydroguanosine 5'-triphosphate = cyclic pyranopterin phosphate + diphosphate [RHEA:49580]
  Function: Catalyzes the conversion of (8S)-3',8-cyclo-7,8-dihydroguanosine 5'-triphosphate to cyclic pyranopterin monophosphate (cPMP).
  Evidence for the pathway: by similarity
Member: Molybdopterin synthase catalytic subunit, gene moaE (aq_2181), UniProt O67928, EC 2.8.1.12
  2 [molybdopterin-synthase sulfur-carrier protein]-C-terminal-Gly-aminoethanethioate + cyclic pyranopterin phosphate + H2O = molybdopterin + 2 [molybdopterin-synthase sulfur-carrier protein]-C-terminal Gly-Gly + 2 H(+) [RHEA:26333]
  Function: Converts molybdopterin precursor Z into molybdopterin. This requires the incorporation of two sulfur atoms into precursor Z to generate a dithiolene group. The sulfur is provided by MoaD (By similarity).
